Organism: Drosophila melanogaster

Ligands in cell-cell communication lists:
spz5 (Protein spaetzle 5): listed by FlyPhoneDB, FlyPhoneDB2; other; high rank; annotation

Receptor: kek2